Operon: groES to groEL operon
Species: Bacillus subtilis 168
Database: SubtiWiki

Genes in order:
1. groES (BSU_06020): chaperonin
2. groEL (BSU_06030): chaperonin, co-repressor for HrcA

Repressed by: hrcA
Sigma factor: sigA
